Ortholog: complement factor H-related protein 4
KEGG ortholog K23816
Symbol: CFHR4

Pathways
* Complement and coagulation cascades (map04610)

Genes in model organisms
* Homo sapiens (human): CFHR4
* Rattus norvegicus (rat): Cfhr2

References
* Skerka C et al. The human factor H-related protein 4 (FHR-4). A novel short consensus repeat-containing protein is associated with human triglyceride-rich lipoproteins. J Biol Chem 272:5627-34 (1997) PMID:9038172
